# Oxygen sensor protein DosP (dosP, b1489, UniProt P76129); also called Direct oxygen sensing phosphodiesterase, Direct oxygen sensor protein, Ec DOS, Heme-regulated cyclic di-GMP phosphodiesterase,

Organism: Escherichia coli K-12 MG1655
EC: 3.1.4.52
General function: Involved in phosphorus-oxygen lyase activity
Specific function: In association with DosC is involved in the production and removal of the second messenger c-di-GMP in response to changing O(2) levels. Has phosphodiesterase (PDE) activity with c- di-GMP (PubMed:15995192), very poor activity on cAMP (PubMed:15995192) but not with cGMP, bis(p-nitrophenyl) phosphate or p-nitrophenyl phosphate (PubMed:11970957). Cyclic-di-GMP is a second messenger which controls cell surface-associated traits in bacteria

## Reactions
3',5'-Cyclic diGMP + Water + Cyclic di-3',5'-guanylate <=> Linear dimeric GMP

## Metabolites
Adenosine monophosphate; Cyclic AMP; Cyclic di-3',5'-guanylate; Cyclic GMP; Guanosine monophosphate; Hydrogen ion; Linear dimeric GMP; Water

## Gene Ontology
Function: catalytic activity; kinase activity; molecular transducer activity; protein histidine kinase activity; protein kinase activity; signal transducer activity; transferase activity; transferase activity, transferring phosphorus-containing groups; two-component sensor activity
Process: biological regulation; regulation of biological process; regulation of cellular process; regulation of gene expression; regulation of macromolecule metabolic process; regulation of metabolic process; regulation of transcription; regulation of transcription, DNA-dependent; signal transduction; signal transmission; signaling process; two-component signal transduction system (phosphorelay)

## References
PMID 9097039, PMID 9278503, PMID 10704219, PMID 12081490, PMID 16738553, PMID 14982921, PMID 19864414, PMID 12767236, PMID 16418169, PMID 15005609, PMID 12198316, PMID 11970957, PMID 12080073, PMID 15995192, PMID 19332833, PMID 17535805, PMID 19764732, PMID 16519686, PMID 14551206